RSRP1 (chromosome 1 open reading frame 63)
Signalling relations curated in SPIKE. Organism: Homo sapiens.

Interacts with: CLK3 (IP) [PMID 16189514]